Relations of Homo sapiens PLAAT4 in Comparative Toxicogenomics Database, through Pathway Commons
This database curates links between chemicals and genes. Its gene-to-gene pairs are inferred by rule, often only because both genes are linked to the same chemical, so the cited papers may not show a direct effect.

PLAAT4 has its expression controlled by INS [PMID 28628672]; TGFB1 [PMID 30165855].
PLAAT4 has its state changed by AQP7 [PMID 11972053, 32406909]; AQP9 [PMID 11972053, 19341753, 32406909]; AS3MT [PMID 28537708, 32406909]; CTSL [PMID 23968587, 32406909]; GSTO1 [PMID 16930657, 32406909]; PNP [PMID 12928150, 19248796, 32406909]; SLCO1B1 [PMID 16479312, 32406909].
PLAAT4 is affected by (-)-demecolcine [PMID 23649840]; 1-nitropyrene [PMID 19041380]; 17beta-estradiol [PMID 30165855]; 3-isobutyl-1-methyl-7H-xanthine [PMID 28628672]; 5-aza-2'-deoxycytidine [PMID 23300844]; 8'-apo-beta,psi-caroten-8'-al [PMID 17034753]; 9-cis-retinoic acid [PMID 17034753]; BKM120 [PMID 36139627]; CGP 52608 [PMID 28238834]; Delta(9)-tetrahydrocannabinol [PMID 32103029]; N-methyl-N'-nitro-N-nitrosoguanidine [PMID 12634122]; Vitamin E [PMID 19244175]; aflatoxin B1 [PMID 20106945]; all-trans-4-oxoretinoic acid [PMID 17034753]; all-trans-4-oxoretinol [PMID 17034753]; all-trans-retinoic acid [PMID 15498508, 16054129, 17034753, 17218384, 23830798, 33167477]; all-trans-retinol [PMID 17034753]; aristolochic acid A [PMID 33212167]; arsenite(3-) [PMID 32406909]; benzo[a]pyrene [PMID 30453624, 34015484]; benzo[a]pyrene diol epoxide I [PMID 20382639]; beta-naphthoflavone [PMID 32858204]; bis(2-chloroethyl) sulfide [PMID 25102026]; bisphenol A [PMID 22576693, 24586524, 25912373, 27685785, 29718440, 33476716]; bisphenol F [PMID 28628672].
PLAAT4 is affected by cadmium dichloride [PMID 12634122]; calcitriol [PMID 21592394]; cisplatin [PMID 23300844, 27392435]; cyclosporin A [PMID 20106945]; dexamethasone [PMID 28628672]; dichromium trioxide [PMID 12634122]; diuron [PMID 35967413]; doxorubicin [PMID 29803840]; ethyl methanesulfonate [PMID 23649840]; formaldehyde [PMID 23649840]; genistein [PMID 15256057]; hydroquinone [PMID 31256213]; indometacin [PMID 28628672]; lead diacetate [PMID 12634122]; naphthoquinone [PMID 23811387]; nickel atom [PMID 24768652, 25583101]; nickel sulfate [PMID 22714537]; paracetamol [PMID 29067470]; silicon dioxide [PMID 25895662]; sodium arsenate [PMID 12727804]; sodium arsenite [PMID 12634122, 12727804, 22714537]; sodium dodecyl sulfate [PMID 31734321]; sotorasib [PMID 36139627]; tamibarotene [PMID 15498508]; temozolomide [PMID 31758290].
PLAAT4 is affected by testosterone [PMID 21592394]; trametinib [PMID 36139627]; triclosan [PMID 30510588]; valproic acid [PMID 29154799].
PLAAT4 is in a complex with G3BP1; RORA.